Organism: Staphylococcus capitis SK14
Source: RegPrecise 3
Regulator type: RNA regulatory element
Size: 2 genes in 1 operons
Method: comparative genomics reconstruction; positions are relative to the first gene's start codon

Regulated operons:
Operon hisS-aspS
  Element: ATTATTCTTGGAAGA... at -326 (score 46.6)
  hisS (STACA0001_2389): Histidyl-tRNA synthetase (EC 6.1.1.21)
  aspS (STACA0001_2390): Aspartyl-tRNA synthetase (EC 6.1.1.12)

Regulon: T-box(Asn) regulon
Biological process: Amino acid metabolism
Effector: Asn-tRNA
Regulator family: RF00230
Regulog: T-box(Asn) - Staphylococcaceae
